XMP biosynthesis via salvage pathway in Salmonella typhi

Class: Purine metabolism

Sub-pathway: XMP from xanthine
Step 1 of 1: Xanthine-guanine phosphoribosyltransferase, gene gpt (STY0362), UniProt P0A278, EC 2.4.2.-, 2.4.2.22
  guanine + 5-phospho-alpha-D-ribose 1-diphosphate => GMP + diphosphate [RHEA:25424]
  xanthine + 5-phospho-alpha-D-ribose 1-diphosphate => XMP + diphosphate [RHEA:10800]
  hypoxanthine + 5-phospho-alpha-D-ribose 1-diphosphate => IMP + diphosphate [RHEA:17973]
  Cofactors: Mg(2+)
  Location: Cell inner membrane; Peripheral membrane protein
  Evidence for the pathway: by sequence model
